Candidate Homo sapiens genes, from OCR of the figure and alias matching: CD40, ARHGEF7, ASCC1, H3P40, RELA, SYT1, GORASP1, WNK1, NFKB1, ADAMTS4, ADAMTS3, IL1B, TNF, CXCL8, BAX

Caption: Schematic illustration of S100A9 inducing NP degeneration through the activation of NF‐κB signalling pathway. The injury of disc leads to the ingrowth of blood vessel into NP and the subsequent activation of the oxidative stress to induce the expression of S100A9 in NP cells. The expressed S100A9 combines with its specific receptor, TLR‐4, to induce P65 translocation into the cell nuclei to increase the expression of pro‐apoptotic, pro‐degradation and pro‐inflammatory genes, which results in the NP cell apoptosis and matrix degradation to accelerate NP degeneration. Paquinimod that was a specific S100A9 inhibitor can block the binding of S100A9 with TLR‐4. NP, nucleus pulposus; NF‐κB, nuclear factor kappa‐B; TLR‐4, Toll like receptor‐4
Paper: S100A9 induces nucleus pulposus cell degeneration through activation of the NF‐κB signaling pathway. Song Guo, et al. J Cell Mol Med. 2021 May;25(10):4709-4720. PMC8107097, F6
Pathway figure: S100A9 induces nucleus pulposus cell degeneration through activation of the NF‐KB signaling pathway
